Lipopolysaccharide biosynthesis in Escherichia coli (strain SE11)

Class: Bacterial outer membrane biogenesis

Member: Bifunctional polymyxin resistance protein ArnA, gene arnA (ECSE_2514), UniProt B6I7J8, EC 2.1.2.13, 1.1.1.305
  UDP-alpha-D-glucuronate + NAD(+) = UDP-beta-L-threo-pentopyranos-4-ulose + CO2 + NADH [RHEA:24702]
  UDP-4-amino-4-deoxy-beta-L-arabinose + (6R)-10-formyltetrahydrofolate = UDP-4-deoxy-4-formamido-beta-L-arabinose + (6S)-5,6,7,8-tetrahydrofolate + H(+) [RHEA:24706]
  Function: Bifunctional enzyme that catalyzes the oxidative decarboxylation of UDP-glucuronic acid (UDP-GlcUA) to UDP-4-keto-arabinose (UDP-Ara4O) and the addition of a formyl group to UDP-4-amino-4-deoxy-L-arabinose (UDP-L-Ara4N) to form UDP-L-4-formamido-arabinose (UDP-L-Ara4FN). The modified arabinose is attached to lipid A and is required for resistance to polymyxin and cationic antimicrobial peptides.
  Evidence for the pathway: by sequence model
Member: UDP-4-amino-4-deoxy-L-arabinose--oxoglutarate aminotransferase, gene arnB (ECSE_2512), UniProt B6I7J6, EC 2.6.1.87
  UDP-4-amino-4-deoxy-beta-L-arabinose + 2-oxoglutarate = UDP-beta-L-threo-pentopyranos-4-ulose + L-glutamate [RHEA:24710]
  Cofactors: pyridoxal 5'-phosphate
  Evidence for the pathway: by sequence model
Member: Undecaprenyl-phosphate 4-deoxy-4-formamido-L-arabinose transferase, gene arnC (ECSE_2513), UniProt B6I7J7, EC 2.4.2.53
  UDP-4-deoxy-4-formamido-beta-L-arabinose + di-trans,octa-cis-undecaprenyl phosphate = 4-deoxy-4-formamido-alpha-L-arabinopyranosyl di-trans,octa-cis-undecaprenyl phosphate + UDP [RHEA:27722]
  Location: Cell inner membrane; Multi-pass membrane protein
  Evidence for the pathway: by sequence model
Member: Probable 4-deoxy-4-formamido-L-arabinose-phosphoundecaprenol deformylase ArnD, gene arnD (ECSE_2515), UniProt B6I7J9, EC 3.5.1.n3
  4-deoxy-4-formamido-alpha-L-arabinopyranosyl di-trans,octa-cis-undecaprenyl phosphate + H2O = 4-amino-4-deoxy-alpha-L-arabinopyranosyl di-trans,octa-cis-undecaprenyl phosphate + formate [RHEA:27734]
  Function: Catalyzes the deformylation of 4-deoxy-4-formamido-L-arabinose-phosphoundecaprenol to 4-amino-4-deoxy-L-arabinose-phosphoundecaprenol. The modified arabinose is attached to lipid A and is required for resistance to polymyxin and cationic antimicrobial peptides.
  Evidence for the pathway: by sequence model
Member: Probable 4-amino-4-deoxy-L-arabinose-phosphoundecaprenol flippase subunit ArnE, gene arnE (ECSE_2517), UniProt B6I7K1
  Location: Cell inner membrane; Multi-pass membrane protein
  Function: Translocates 4-amino-4-deoxy-L-arabinose-phosphoundecaprenol (alpha-L-Ara4N-phosphoundecaprenol) from the cytoplasmic to the periplasmic side of the inner membrane.
  Evidence for the pathway: by sequence model
Member: Probable 4-amino-4-deoxy-L-arabinose-phosphoundecaprenol flippase subunit ArnF, gene arnF (ECSE_2518), UniProt B6I7K2
  Location: Cell inner membrane; Multi-pass membrane protein
  Function: Translocates 4-amino-4-deoxy-L-arabinose-phosphoundecaprenol (alpha-L-Ara4N-phosphoundecaprenol) from the cytoplasmic to the periplasmic side of the inner membrane.
  Evidence for the pathway: by sequence model
Member: 2-dehydro-3-deoxyphosphooctonate aldolase, gene kdsA (ECSE_1265), UniProt B6I9T0, EC 2.5.1.55
  D-arabinose 5-phosphate + phosphoenolpyruvate + H2O = 3-deoxy-alpha-D-manno-2-octulosonate-8-phosphate + phosphate [RHEA:14053]
  Location: Cytoplasm
  Evidence for the pathway: by sequence model
Member: 3-deoxy-manno-octulosonate cytidylyltransferase, gene kdsB (ECSE_0977), UniProt B6I8Z0, EC 2.7.7.38
  3-deoxy-alpha-D-manno-oct-2-ulosonate + CTP = CMP-3-deoxy-beta-D-manno-octulosonate + diphosphate [RHEA:23448]
  Location: Cytoplasm
  Evidence for the pathway: by sequence model
